Automatic matches of the figure's words to Homo sapiens gene names (unchecked): BLM, TOP2A, PTEN, RIF1, DNMT3A, DNMT3B, RAD51, SMC5, ATR, MSH3, MSH4, MSH6, MSH2, MSH5, TOP1

Caption: Origins of centromeric breaks. Schematic of the possible causes that lead to chromosome breaks at centromere. a Segregation errors: merotelic attachment and k-fiber accumulation are the sources of lagging chromosome formation and centromere distortion in mitosis leading to micronuclei and centromere breaks. b DNA topology: the complex DNA topology enriched in catenanes is normally resolved by topoisomerases prior to completion of sister chromatid separation. Resolution of UFBs is also crucial for maintenance of genome integrity in which a fraction of those results in 53BP1 nuclear bodies (NB) that are repaired in the next cell cycle. Alterations in the centromere decatenation pathway can lead to anaphase bridges and DNA breaks. c, d DNA replication and recombination: due to its highly repetitive sequences a non-canonical pathway of DNA damage and homologous recombination proteins is implicated in the correct completion of centromere replication in order to avoid formation of anaphase bridges, unscheduled recombination and, consequently, segregation errors and breaks
Paper: The dark side of centromeres: types, causes and consequences of structural abnormalities implicating centromeric DNA. V. Barra, et al. Nat Commun. 2018;9:4340. PMC6194107, F2
Pathway figure: Origins of centromeric breaks
